VGF: pathway-derived functional interactions
Reactome functional interaction network. Organism: Homo sapiens.

- VGF acts on and is acted on by [activation, catalysis, same complex, shared input] FAM20C.
- VGF is acted on by [activation] FAM20A.
- VGF is acted on by [expression control] CREB1, USF1.